Reaction: L-arginyl-[protein] + S-adenosyl-L-methionine = N(5)-methyl-L-arginyl-[protein] + S-adenosyl-L-homocysteine
Not balanced or not checked.
Compounds:
- L-arginyl-[protein] (MNXM1090164; rheaG:10532)
- S-adenosyl-L-methionine (MNXM1363767; chebi:59789), C15H23N6O5S, charge 1, SMILES C[S+](CC[C@H]([NH3+])C(=O)[O-])C[C@H]1O[C@@H](N2C=NC3=C2N=CN=C3N)[C@H](O)[C@@H]1O
- N(5)-methyl-L-arginyl-[protein] (MNXM1090410; rheaG:11993)
- S-adenosyl-L-homocysteine (MNXM1102167; chebi:57856), C14H20N6O5S, charge 0, SMILES NC1=NC=NC2=C1N=CN2[C@@H]1O[C@H](CSCC[C@H]([NH3+])C(=O)[O-])[C@@H](O)[C@H]1O

The same reaction in each source database:
- Rhea: L-arginyl-[protein] + S-adenosyl-L-methionine = N(5)-methyl-L-arginyl-[protein] + S-adenosyl-L-homocysteine + H(+)

Names: type IV protein arginine methyltransferase
EC numbers: 2.1.1.322 (type IV protein arginine methyltransferase)
Source identifiers: Rhea 48116
MetaNetX MNXR169144
